Relations of Homo sapiens GABPB1-AS1 in Comparative Toxicogenomics Database, through Pathway Commons
Gene-to-gene relations here were derived automatically, often by joining two papers through a shared chemical. They need not mean that one gene acts on the other.

GABPB1-AS1 has its expression controlled by TP53 [PMID 19946333].
GABPB1-AS1 is affected by Lactic Acid [PMID 30851411]; acrylamide [PMID 32763439]; aristolochic acid A [PMID 33212167]; butanal [PMID 26079696]; cisplatin [PMID 24036268]; mercury dichloride [PMID 24036268]; valproic acid [PMID 25979313].